Drug: Thioridazine hydrochloride (JP19/USP)
KEGG drug D00798
Also called: Mellaril (TN)

[Properties]
* Formula: C21H26N2S2. HCl
* Exact mass: 406.1304
* Mol weight: 407.04

[Efficacy]
* Antipsychotic, Sedative-hypnotic, Dopamine D2 receptor antagonist

[Diseases]
* Schizophrenia

[Targets]
* DRD2

[Pathways of the targets]
* Neuroactive ligand-receptor interaction (hsa04080)
* Dopaminergic synapse (hsa04728)

[Class]
* Neuropsychiatric agent
* DG01478  Dopamine antagonist
* DG01474  Dopamine D2-receptor antagonist
* DG03200  Antipsychotic agent
* DG01905  Phenothiazine antipsychotics

[Classification]
* Anatomical Therapeutic Chemical (ATC) classification > N NERVOUS SYSTEM > N05 PSYCHOLEPTICS > N05A ANTIPSYCHOTICS > N05AC Phenothiazines with piperidine structure > N05AC02 Thioridazine
* USP drug classification > Antipsychotics > 1st Generation/Typical > Thioridazine
* Drug groups > Neuropsychiatric agent > DG01478  Dopamine antagonist > DG01474  Dopamine D2-receptor antagonist > DG00882  Thioridazine
* Drug groups > Neuropsychiatric agent > DG03200  Antipsychotic agent > DG01905  Phenothiazine antipsychotics > DG00882  Thioridazine
* Target-based classification of drugs > G Protein-coupled receptors > Rhodopsin family > Dopamine > DRD2
* Drugs listed in the Japanese Pharmacopoeia > Chemicals
* Pharmacogenomic biomarkers [br08341.html] > Polymorphisms and mutations affecting drug response

[Comment]
* Phenothiazine derivative
* ATC code: N05AC02
* Chemical structure group: DG00882
* Product (DG00882): D00798<US>

[Cross-references]
* CAS: 130-61-0
* PubChem: 7847863
* ChEBI: 48566
* LigandBox: D00798
* J-GLOBAL: J237.878G
